ALK and ROS1 as targeted therapy paradigms and clinical implications to overcome crizotinib resistance
ALK and ROS1 as targeted therapy paradigms and clinical implications to overcome crizotinib resistance. Mingxiang Ye, et al. Oncotarget. 2016 Mar 15;7(11):12289-12304. PMC4914285

A. The EML4-ALK variant 1 fusion protein constitutively activates PI3K/Akt, MAPK/Erk and Jak/Stat signaling, which promotes cell proliferation, survival and tumorigenesis. B. The ALK inhibitor crizotinib inhibits the kinase activity of EML4-ALK variant 1 and subsequently abrogates the downstream PI3K/Akt, MAPK/Erk and Jak/Stat signaling, leading to cancer cell apoptosis and death.

Text mining of the figure suggests these Homo sapiens genes: MAPK1, PIK3R6, MAPK8, MAPK11, MAPK3, MAPK14, AKT3, AKT1, STAT5A, PIK3R5, PIK3CA, MAPK9, JAK3, PIK3R4, MTOR, PIK3R3, AKT2, STAT3, STAT4, JAK1, STAT5B, MAPK10, MAPK13, STAT2, PIK3CB, TYK2, STAT1, PIK3CG, JAK2, PIK3CD, STAT6, MAPK12
